A compound

Properties
Formula: C2H2Cl2
Exact mass: 95.9534
Mol weight: 96.94

Reactions
Trichloroethene + 2 H+ <=> this compound + Hydrochloric acid (R05501, EC 1.21.99.5)
this compound + 2 H+ <=> Vinyl chloride + Hydrochloric acid (R05503, EC 1.97.1.-)

Pathways
Chloroalkane and chloroalkene degradation (map00625)
Metabolic pathways (map01100)
Microbial metabolism in diverse environments (map01120)

The compound described above: cis-1,2-Dichloroethene
KEGG compound C06792
Also called: cis-Acetylene dichloride

Cross-references
CAS: 156-59-2
PubChem: 9012
PDB-CCD: JYF[PDBj]
NIKKAJI: J2.558E
